An enzyme

This enzyme is Deleted entry.
EC 3.4.99.29
Class: Hydrolases > Acting on peptide bonds (peptidases) > Endopeptidases of unknown catalytic mechanism (sub-subclass is currently empty)

Comment
Deleted entry: Myxobacter AL-1 proteinase I

History
EC 3.4.99.29 created 1978, deleted 1992
